Candidate Homo sapiens genes, from OCR of the figure and alias matching: FAS, FADD, CASP8, BAX, PDK1, MIR15A, CASP3, PDCD4
Candidate Mus musculus genes, from OCR of the figure and alias matching: Fasl, Fas, Fadd, Casp8, Bax, Pdk1, Mir15a, Casp3, Pdcd4

Caption: Multifaceted roles of miRNAs in apoptosis regulation. miRNAs bidirectionally regulate apoptosis by targeting genes related to apoptosis, modulating signaling pathways, and mediating epigenetic modifications. Directly, miRNAs either suppress (e.g., miR‐21 targeting PTEN/PDCD4) or promote (e.g., miR‐15a/16–1 targeting Bcl‐2) apoptosis. MiRNAs bidirectionally regulate the cellular survival‐death balance by targeting key molecules in the intrinsic (mitochondrial) and extrinsic (death receptor) apoptotic pathways. The intrinsic pathway is triggered by mitochondrial electron transport chain signals, culminating in the release of cytochrome C, whereas the extrinsic pathway is initiated through the binding of death ligands to cell‐surface receptors. Both pathways ultimately activate caspases to execute apoptosis. For example, the miR‐34 family, acting as downstream effectors of p53, activates pro‐apoptotic genes (e.g., Bax and PUMA) by targeting the anti‐apoptotic proteins Bcl‐2 and Survivin. Epigenetically, miRNAs induce DNA hypomethylation or histone acetylation by targeting PI3K/Akt components (e.g., miR‐375), activating pro‐apoptotic genes while suppressing survival signals. These mechanisms underscore the crucial role of miRNAs in regulating cell survival and death during development and disease
Paper: Advances in miRNA research: Unraveling the complexities of gene regulation. Jiawei Zheng, et al. Animal Model Exp Med. 2025 Oct;8(10). PMC12660504, F3
Pathway figure: Multifaceted roles of miRNAs in apoptosis regulation
